MNXR155341: reaction in the MetaNetX namespace

Reaction: Cobalt-factor III + S-adenosyl-L-homocysteine + H(+) = Cobalt-sirohydrochlorin + S-adenosyl-L-methionine
Mass and charge balanced.
Compounds:
- Cobalt-factor III (MNXM1092647; biggM:cbflll), C43H46CoN4O16, charge 0, SMILES CC1=C2[N+]3=C(C=C4N5C(=CC6=[N+]7C(=CC8=C(CCC(=O)O)C(CC(=O)O)=C1N8[Co-2]573)C(CCC(=O)O)=C6CC(=O)O)[C@@H](CCC(=O)O)[C@]4(C)CC(=O)O)C(CCC(=O)O)C2(C)CC(=O)O
- S-adenosyl-L-homocysteine (MNXM1102167; chebi:57856), C14H20N6O5S, charge 0, SMILES NC1=NC=NC2=C1N=CN2[C@@H]1O[C@H](CSCC[C@H]([NH3+])C(=O)[O-])[C@@H](O)[C@H]1O
- H(+) (MNXM1; mnx:PROTON), H, charge 1, SMILES [H+]
- Cobalt-sirohydrochlorin (MNXM1092650; biggM:cbshclin), C42H44CoN4O16, charge 0, SMILES CC1(CC(=O)O)C2=CC3=C(CC(=O)O)C(CCC(=O)O)=C4C=C5C(CCC(=O)O)=C(CC(=O)O)C6=[N+]5[Co-2]5(N7C(=C6)[C@@H](CCC(=O)O)[C@](C)(CC(=O)O)C7=CC(=[N+]25)C1CCC(=O)O)N43
- S-adenosyl-L-methionine (MNXM1363767; chebi:59789), C15H23N6O5S, charge 1, SMILES C[S+](CC[C@H]([NH3+])C(=O)[O-])C[C@H]1O[C@@H](N2C=NC3=C2N=CN=C3N)[C@H](O)[C@@H]1O

The same reaction in each source database:
- BiGG CPC2MTE: S-Adenosyl-L-homocysteine + H+ + Cobalt-factor III = S-Adenosyl-L-methionine + Cobalt-sirohydrochlorin
